Prognostic and Genomic Analysis of Proteasome 20S Subunit Alpha (PSMA) Family Members in Breast Cancer
Prognostic and Genomic Analysis of Proteasome 20S Subunit Alpha (PSMA) Family Members in Breast Cancer. Chung-Chieh Chiao, et al. Diagnostics (Basel). 2021 Dec;11(12):2220. PMC8699889, F5

MetaCore pathway analysis of the coexpression gene network of proteasome 20S subunit alpha 1 (PSMA1) in breast cancer patients. We used the MetaCore platform to analyze genes coexpressed with PSMA1 from the associated METABRIC and TCGA datasets, and downstream pathway analyses revealed that “Cell cycle_Role of SCF complex in cell cycle regulation” participates in breast cancer development.

Text mining of the figure suggests these Homo sapiens genes: RAN, APC, ATR, ATM, GLS, CP, CDK4, CDC34, CDC25A, SKP2, CAT, CDK2, SMAD3, SKP1, WEE1
